Fe(II)-heme a (cpd40109) in ModelSEED biochemistry

formula C49H56FeN4O6, charge -2; SMILES C=CC1=C(C)C2=Cc3c([C@@H](O)CC/C=C(\C)CC/C=C(\C)CCC=C(C)C)c(C)c4[n]3[Fe]35<-[N]2=C1C=c1c(C)c(CCC(=O)[O-])c([n]13)=CC1=[N]->5C(=C4)C(C=O)=C1CCC(=O)[O-]; InChIKey SUDHETGNQLJKGW-YQNQVSDJSA-M

Synonyms: [3,3'-{7-ethenyl-17-formyl-12-[(1S,4E,8E)-1-hydroxy-5,9,13-trimethyltetradeca-4,8,12-trien-1-yl]-3,8,13-trimethylporphyrin-2,18-diyl-kappa(4)N(21),N(22),N(23),N(24)}dipropanoato(4-)]ferrate(2-)

ChEBI 61715

Formed in:
- H2O + 2 Sulfur-Acceptors + ferroheme o <=> 2 H+ + 2 Donor-H2 + Fe(II)-heme a (rxn55456)
- 2 H+ + hydroxyferroheme i <=> H2O + Fe(II)-heme a (rxn55459)